SEED subsystem: Ribosome LSU eukaryotic and archaeal

L14e not present in any of greater Methanomicrobioales

In Archaea, L7Ae was originally characterized as a small subunit protein, HS6 (Kimura, J., Arndt, E. and Kimura, M. 1987. Primary structures of three highly acidic ribosomal proteins S6, S12 and S15 from the archaebacterium Halobacterium marismortui. FEBS Lett. 224: 65-70).

The protein is clearly in the large subunit crystal structure (Ban, N., Nissen, P., Hansen, J., Moore, P. B. and Steitz, T. A. 2000. The complete atomic structure of the large ribosomal subunit at 2.4 A resolution. Science 289: 905-920 [also done in Haloarcula marismortui]).

LX = L18Ae by CDD search and PSI-BLAST. This is good, L18Ae was only in eukaryotes and LX was only in Archaea (and not found in Thermoplasmales).